Reaction: Protein-L-arginine + a tRNAArg = Protein + L-Arginyl-tRNA
Not balanced or not checked.
Compounds:
- Protein-L-arginine (MNXM146517; keggC:C00613), C7H13N5O2*2, charge 0, SMILES [*]NC(=O)[C@H](CCCNC(=N)N)NC([*])=O
- a tRNAArg (MNXM90751; metacycM:ARG-tRNAs), C28H34N11O21P3*, charge -3, SMILES [*]OP(=O)([O-])OC[C@H]1O[C@@H](N2C=CC(N)=NC2=O)[C@H](O)[C@@H]1OP(=O)([O-])OC[C@H]1O[C@@H](N2C=CC(N)=NC2=O)[C@H](O)[C@@H]1OP(=O)([O-])OC[C@H]1O[C@@H](N2C=NC3=C(N)N=CN=C32)[C@H](O)[C@@H]1O
- Protein (MNXM733324; seedM:cpd11463)
- L-Arginyl-tRNA (MNXM741231; seedM:cpd12036)

The same reaction in each source database:
- ModelSEED: Protein + L-Arginyl-tRNA = H+ + L-Arginyl-protein + tRNA(Arg)

Names: L-Arginyl-tRNA:protein arginyltransferase; R03862; arginyltransferase
EC numbers: 2.3.2.8 (arginyltransferase)
Source identifiers: ModelSEED rxn11996
MetaNetX MNXR136778
